Regenerating islet-derived family, member 4 (gene REG4, UniProt Q3ZCG9, BMDBP02018)

Organism: Bos taurus
Type: enzyme
General function: Involved in sugar binding

Associated metabolites
Sucrose